Published model iJS747: Translation
Organism: Geobacter sulfurreducens PCA
1 reaction and 3 genes.
The model file names no subsystems; reactions are grouped by the subsystem or pathway that their identifiers have in BiGG, VMH, KEGG or MetaCyc, so a group may be only a fragment of its pathway.

1. pseudouridylate synthase
   r5p + ura -> h2o + psd5p  (cytoplasm)
   Genes: GSU0671 or GSU3160 or GSU0082